Organism: Homo sapiens

Regulation collected from pathway and interaction resources:
- COP1+CUL4A+DDB1+DET1+RBX1 complex inhibits [this complex] [SIGNOR; PMID 24298020]
- USP25 (Ubiquitin carboxyl-terminal hydrolase 25) activates [this complex] [SIGNOR; PMID 25755282]
- VRK2 (Serine/threonine-protein kinase VRK2) inhibits [this complex] [SIGNOR; PMID 24298020]

Intercellular roles and location: intracellular

Target: CCT2+CCT3+CCT4+CCT5+CCT6A+CCT7+CCT8+TCP1
Identifier: complex of P17987_P40227_P48643_P49368_P50990_P50991_P78371_Q99832